Organism: Homo sapiens

Regulation collected from pathway and interaction resources:
STXBP2 (Syntaxin-binding protein 2) activates [this gene product] [HINT, IntAct, SIGNOR; PMID 19804848, 19884660, 33961781, 28265073]
AR (Androgen receptor) regulates transcription of [this gene product] [HTRIdb; PMID 20610535]
FOXP3 (Forkhead box protein P3) regulates transcription of [this gene product] [HTRIdb; PMID 20554955]
Transcription factors without a cited paper, each regulates transcription of [this gene product]: E2F1 [PAZAR, RegNetwork, TRED, DoRothEA confidence A]
hsa-miR-373-3p targets the mRNA of [this gene product] [miRecords; PMID 15685193]
Binding partners, no direction known: AIRIM [HuRI, IntAct; PMID 25416956, 32296183]; BLOC1S6 [HuRI, IntAct; PMID 25416956, 32296183]; BYSL [HuRI, InnateDB, IntAct; PMID 25416956, 32296183]; CCDC184 [HuRI, IntAct; PMID 25416956, 32296183]; CCNK [HPRD, SPIKE; PMID 16189514, 16713569]; DISC1 [HINT, IntAct; PMID 33961781, 32296183]; EIF1AD [HuRI, IntAct; PMID 25416956, 32296183]; EIF2B5 [HINT, HuRI, IntAct; PMID 33961781, 32296183]; KAT5 [HuRI, IntAct; PMID 25416956, 32296183]; KIFC3 [HuRI, IntAct; PMID 30886144, 32296183]; PPP1R18 [HuRI, IntAct; PMID 25416956, 32296183]; PRPF31 [HINT, IntAct; PMID 25910212, 25416956]; PSMA3 [HPRD, SPIKE; PMID 16169070, 16713569]; PSMC3 [HPRD, SPIKE; PMID 16169070, 16713569]; SIKE1 [HINT, HuRI, IntAct; PMID 33961781, 32296183]; SLC38A2 [HPRD, SPIKE; PMID 16169070]; SNAP23 [HINT, HPRD, HuRI, InnateDB, IntAct, Lit-BM-17, SPIKE; PMID 10036234, 33961781, 25244094, 16189514, 21900206, 25416956, 32296183, 25748427]; SNAP25 [HPRD, HuRI, IntAct, SPIKE; PMID 16169070, 16189514]; SNX3 [HPRD, SPIKE; PMID 16169070]; [this gene product] [HINT, HPRD; PMID 11046156, 16189514]; STXBP1 [HINT, IntAct; PMID 25910212, 33961781, 25416956]; TAF6L [HPRD, SPIKE; PMID 16189514, 16713569]; TBK1 [HINT, IntAct; PMID 33961781, 21988832]; TLE5 [HuRI, InnateDB; PMID 25416956]; VAMP2 [HINT, HPRD, SPIKE; PMID 10036234, 33961781, 16189514]; ZNF417 [HuRI, IntAct; PMID 25416956, 32296183]; ZNF587 [HuRI, IntAct; PMID 25416956, 32296183]

Intercellular roles and location: intracellular, transmembrane

Target: STX11
Identifier: O75558
Protein name: Syntaxin-11